One subsystem of Published model iMO1056, a genome-scale metabolic model of Pseudomonas aeruginosa PAO1: 30 reactions and 32 genes.
The model file names no subsystems; reactions are grouped by the subsystem or pathway that their identifiers have in BiGG, VMH, KEGG or MetaCyc, so a group may be only a fragment of its pathway.

1. acetylornithine deacetylase, EC 3.5.1.14, 3.5.1.16
   N2-Acetyl-L-ornithine + H2O -> Acetate + L-Ornithine  (cytosol)
   Genes: argE [PA5206]

2. ornithine carbamoyltransferase, EC 2.1.3.3
   Carbamoyl phosphate + L-Ornithine <-> L-Citrulline + H+ + Phosphate  (cytosol)
   Genes: argF [PA3537] or arcB [PA5172]

3. argininosuccinate synthase, EC 6.3.4.5
   L-Aspartate + ATP + L-Citrulline -> AMP + N(omega)-(L-Arginino)succinate + H+ + Diphosphate  (cytosol)
   Genes: argG [PA3525]

4. argininosuccinate lyase, EC 4.3.2.1
   N(omega)-(L-Arginino)succinate <-> L-Arginine + Fumarate  (cytosol)
   Genes: argH [PA5263]

5. arginine decarboxylase, EC 4.1.1.19
   L-Arginine + H+ -> Agmatine + CO2  (cytosol)
   Genes: speA [PA4839] or (speC [PA4519] or ldcA [PA1818])

6. agmatinase, EC 3.5.3.11
   Agmatine + H2O -> Putrescine + Urea  (cytosol)
   Genes: gpuA [PA0288] or gbuA [PA1421]

7. Putrescine Transaminase, EC 2.6.1.29, 2.6.1.82
   2-Oxoglutarate + Putrescine -> 4-Aminobutanal + L-Glutamate  (cytosol)
   Genes: spuC [PA0299]

8. aminobutyraldehyde dehydrogenase, EC 1.2.1.-, 1.2.1.19, 1.2.1.3
   4-Aminobutanal + H2O + NAD+ -> 4-Aminobutanoate + 2 H+ + NADH  (cytosol)
   Genes: PA0219 or PA5312

9. 4-aminobutyrate transaminase, EC 2.6.1.19
   4-Aminobutanoate + 2-Oxoglutarate -> L-Glutamate + Succinic semialdehyde  (cytosol)
   Genes: PA0266

10. N-acetylglutamate synthase, EC 2.3.1.1
   Acetyl-CoA + L-Glutamate -> N-Acetyl-L-glutamate + CoA + H+  (cytosol)
   Genes: argA [PA5204]

11. acetylglutamate kinase, EC 2.7.2.8
   N-Acetyl-L-glutamate + ATP -> N-Acetyl-L-glutamyl 5-phosphate + ADP  (cytosol)
   Genes: argB [PA5323]

12. N-acetyl-g-glutamyl-phosphate reductase, EC 1.2.1.38
   N-Acetyl-L-glutamate 5-semialdehyde + NADP+ + Phosphate <-> N-Acetyl-L-glutamyl 5-phosphate + H+ + NADPH  (cytosol)
   Genes: argC [PA0662]

13. acetylornithine transaminase, EC 2.6.1.11
   N2-Acetyl-L-ornithine + 2-Oxoglutarate <-> N-Acetyl-L-glutamate 5-semialdehyde + L-Glutamate  (cytosol)
   Genes: aruC [PA0895]

14. N-acetylornithine deacetylase
   N-Acetyl-L-glutamate 5-semialdehyde + H2O -> Acetate + L-Glutamate 5-semialdehyde  (cytosol)
   Genes: argE [PA5206]

15. L-glutamate 5-semialdehyde dehydratase (spontaneous)
   L-Glutamate 5-semialdehyde <-> 1-Pyrroline-5-carboxylate + H2O + H+  (cytosol)

16. pyrroline-5-carboxylate reductase, EC 1.5.1.2
   1-Pyrroline-5-carboxylate + 2 H+ + NADPH -> NADP+ + L-Proline  (cytosol)
   Genes: proC [PA0393]

17. glutamate 5-kinase, EC 2.7.2.11
   ATP + L-Glutamate -> ADP + L-Glutamate 5-phosphate  (cytosol)
   Genes: proB [PA4565]

18. glutamate-5-semialdehyde dehydrogenase, EC 1.2.1.41
   L-Glutamate 5-phosphate + H+ + NADPH -> L-Glutamate 5-semialdehyde + NADP+ + Phosphate  (cytosol)
   Genes: proA [PA4007]

19. succinate-semialdehyde dehydrogenase (NAD), EC 1.2.1.16, 1.2.1.24
   H2O + NAD+ + Succinic semialdehyde -> 2 H+ + NADH + Succinate  (cytosol)
   Genes: aruD [PA0898]

20. succinate-semialdehyde dehydrogenase (NADP), EC 1.2.1.16, 1.2.1.79
   H2O + NADP+ + Succinic semialdehyde <-> 2 H+ + NADPH + Succinate  (cytosol)
   Genes: gabD [PA0265]

21. spermidine synthase, EC 2.5.1.16
   S-Adenosylmethioninamine + Putrescine -> 5-Methylthioadenosine + H+ + Spermidine  (cytosol)
   Genes: speE [PA1687]

22. 5'-methylthioadenosine phosphorylase, EC 2.4.2.28
   5-Methylthioadenosine + Phosphate -> 5-Methylthio-5-deoxy-D-ribose 1-phosphate + Adenine  (cytosol)
   Genes: PA3004

23. 5-methylthioribose-1-phosphate isomerase, EC 5.3.1.23
   5-Methylthio-5-deoxy-D-ribose 1-phosphate <-> 5-Methylthio-5-deoxy-D-ribulose 1-phosphate  (cytosol)
   Genes: PA3169

24. 5-Methylthio-5-deoxy-D-ribulose 1-phosphate dehydratase, EC 4.2.1.109
   5-Methylthio-5-deoxy-D-ribulose 1-phosphate -> 2,3-diketo5-methylthio-1-phosphopentane + H2O  (cytosol)
   Genes: PA1683

25. ornithine decarboxylase, EC 4.1.1.17
   H+ + L-Ornithine -> CO2 + Putrescine  (cytosol)
   Genes: speC [PA4519] or ldcA [PA1818]

26. ornithine transaminase, EC 2.6.1.13
   2-Oxoglutarate + L-Ornithine -> L-Glutamate 5-semialdehyde + L-Glutamate  (cytosol)
   Genes: aruC [PA0895]

27. Adenosylmethionine decarboxylase, EC 4.1.1.50
   S-Adenosyl-L-methionine + H+ <-> S-Adenosylmethioninamine + CO2  (cytosol)
   Genes: speD [PA0654]

28. carbamoyl-phosphate synthase (glutamine-hydrolysing), EC 6.3.5.5
   2 ATP + L-Glutamine + H2O + Bicarbonate -> 2 ADP + Carbamoyl phosphate + L-Glutamate + 2 H+ + Phosphate  (cytosol)
   Genes: carA [PA4758] and carB [PA4756]

29. Succinylglutamate desuccinylase, EC 3.5.1.96
   H2O + N2-Succinyl-L-glutamate -> L-Glutamate + Succinate  (cytosol)
   Genes: aruE [PA0901]

30. 2-keto-4-methylthiobutyrate transamination
   2-keto-4-methylthiobutyrate + L-Phenylalanine -> 2-oxo-3-p-tolylpropanate + L-Methionine  (cytosol)
   Genes: PA3139

Subsystem: Arginine and proline metabolism